Pathway figure: Human epidermal growth factor receptor targeted inhibitors for the treatment of ovarian cancer.
Paper: Human epidermal growth factor receptor targeted inhibitors for the treatment of ovarian cancer. Maria Bonello, et al. Cancer Biol Med. 2018 Nov;15(4):375-388. PMC6372909, F1
Automatic matches of the figure's words to Homo sapiens gene names (unchecked): BTC, EREG, HBEGF, TGFA, EGF, AREG, HRG, MTOR

Caption: Scheme illustrating the downstream signaling of the HER pathway, chiefly the mitogen activated protein kinase (MAPK)/ERK pathway, the phospholipase Cγ (PLCγ) pathway, the signal transducer and activation of transcription (STAT) pathway, and the phosphoinosidyl-3-kinase (PI3K)/protein kinase B (AKT)/mammalian target of rapamycin (mTOR) pathway; where ER=Endoplasmic Reticulum, Ca2+=Calcium ions
